Pathway figure: Histone chaperone networks shaping chromatin function
Paper: Histone chaperone networks shaping chromatin function. Colin M. Hammond, et al. Nat Rev Mol Cell Biol. ;18(3):141-158. PMC5319910, F4
Text mining of the figure suggests these Homo sapiens genes: NASP, TLK1, TLK2, IPO9, IPO4, HAT1, MCM2, TONSL, DAXX, HIRA, ATRX
Text mining of the figure suggests these Mus musculus genes: Nasp, Tlk1, Tlk2, Ipo9, Ipo4, Hat1, Mcm2, Tonsl, Daxx, Hira, Atrx

Caption: After synthesis, histones H3–H4 and H2A–H2B engage with multiple different chaperones and enzymes on their way to chromatin. ASF1 is a central chaperone in the delivery of newly synthesized H3.1–, H3.2– or H3.3–H4 dimers. Histone-free ASF1 is phosphorylated by tousled-like kinases (TLKs), promoting histone binding. Histones bound by ASF1 are engaged in multiple different co-chaperone complexes, which further shields their functional interfaces and facilitates their acetylation, nuclear import and storage. Co-chaperoning may be a general paradigm, supporting branching of the pathway and the modification of histones ‘on the go’. ASF1 shuttles H3.1/H3.2–H4 and H3.3–H4 dimers to the CAF1 and HIRA complexes for replication-coupled and replication-independent deposition, respectively. H3.3–H4 dimers are also deposited by DAXX–ATRX, whereas the H2A–H2B supply is handled by NAP1 and FACT. Histone chaperones also have an important role in the feedback regulation of histone supply. Although several histone chaperones are implicated in H3–H4 delivery with ASF1, it is still unclear whether other chaperones collaborate with DAXX and NAP1 in the delivery of H3.3–H4 and H2A–H2B dimers, respectively. See for definitions of histone chaperone abbreviations.
